# Vitamin K-dependent gamma-carboxylase (gene GGCX, UniProt Q07175, HMDBP12297); also called Gamma-glutamyl carboxylase, Peptidyl-glutamate 4-carboxylase, Vitamin K gamma glutamyl carboxylase

Organism: Bos taurus
EC: 4.1.1.90
Specific function: Mediates the vitamin K-dependent carboxylation of glutamate residues to calcium-binding gamma-carboxyglutamate (Gla) residues with the concomitant conversion of the reduced hydroquinone form of vitamin K to vitamin K epoxide.
Domains: VKG_Carbox (PF05090)

## Reactions
[Peptidyl]-4-carboxyglutamate + Vitamin K1 2,3-epoxide + Water = [peptidyl]-glutamate + CO(2) + Oxygen + Phylloquinol (experimental data)
reaction R05144 (experimental data)
2,3-Epoxymenaquinone + Gla protein + Water = Menaquinol + Gla protein precursor + Carbon dioxide + Oxygen (experimental data; R09991)

## Associated metabolites
2,3-Epoxyphylloquinone

## Pathways
Biosynthesis of cofactors (map01240); Ubiquinone and other terpenoid-quinone biosynthesis (map00130)

## Gene Ontology
Biological process: peptidyl-glutamic acid carboxylation
Cellular component: endoplasmic reticulum membrane; integral to membrane
Molecular function: gamma-glutamyl carboxylase activity

## References
PMID 1749935, PMID 8506307